Pathway figure: Multifaceted role of mitochondria in innate and adaptive immune regulation
Paper: Role of mitochondrial translation in modulating inflammatory disease outcome: Current knowledge and future perspectives. Swarnali Basu, et al. J Biol Chem. 2026 Jun;302(6). PMC13194629, F1
Text mining of the figure suggests these Homo sapiens genes: MFN1, MFN2, OPA1, TLR9, NLRP3, CGAS, RIGI, MAVS

Caption: Multifaceted role of mitochondria in innate and adaptive immune regulation. This schematic illustrates the central role of mitochondria in orchestrating immune responses through dynamic signaling, metabolic adaptation, and inter-organelle communication. A, OXPHOS Pathway: Mitochondrial oxidative phosphorylation (OXPHOS) occurs in the inner mitochondrial membrane, where electron transfer through complex I-IV drive proton pumping to generate an electrochemical gradient. This proton motive force powers ATP synthase (complex V) to produce ATP, the primary energy currency of the cell. B, Mitochondrial biogenesis and Mitophagy: Mitochondrial biogenesis maintains mitochondrial network integrity and quality control through fission, fusion and mitophagy ensuring cellular energy homeostasis. Mitochondrial fusion mediated by Mfn1/2 and Opa1, promotes content mixing and maintenance of mtDNA integrity, whereas fission primarily driven by Drp1 facilitates mitochondrial segregation and turnover. Damaged mitochondria are removed through mitophagy, maintaining mitochondrial and immune homeostasis. C, Macrophage Polarization: Mitochondrial metabolism drives polarization of macrophages from pro-inflammatory M1 to anti-inflammatory M2 phenotypes. D, Dendritic Cell Maturation: Enhanced mitochondrial biogenesis and OXPHOS promote antigen presentation and maturation of dendritic cells. E, T Helper Cell Differentiation: Mitochondrial metabolic rewiring shapes the differentiation of Th1/Th2 cells during adaptive immune responses. F, Reactive Oxygen Species (ROS) Generation: Mitochondria generate ROS as a first-line response to stress and infection, promoting immune activation. G, NLRP3 Inflammasome Activation: ROS and mitochondrial damage lead to inflammasome assembly, resulting in the release of IL-1β and IL-18, thereby driving inflammation and pathogen clearance. H, mtDNA as a DAMP: Mitochondrial DNA released during stress serves as a damage-associated molecular pattern (DAMP), activating cGAS-STING signaling and Type I IFN responses, or engaging TLR9. I, Mito-ER-Peroxisome Contact Sites: Mitochondria form functional contacts with the endoplasmic reticulum and peroxisomes to coordinate immune signaling and inflammasome priming. J, Innate Immune Signaling via MAVS: RNA virus infection activates Rig-I-MAVS signaling at the mitochondrial surface, modulating downstream antiviral pathways
